Adenosine-5'-(N-ethylcarboxamide)
Homo sapiens, Comparative Toxicogenomics Database, MeSH D019830

Adenosine-5'-(N-ethylcarboxamide) results in increased secretion of protein:
- CCL2, IL13 (PMID 17696452)

Adenosine-5'-(N-ethylcarboxamide) binds to protein:
- ADORA3 (PMID 21186795)

Adenosine-5'-(N-ethylcarboxamide) results in increased expression of mRNA:
- CXCL8 (PMID 23266380)

Adenosine-5'-(N-ethylcarboxamide) results in increased expression of protein:
- CXCL8 (PMID 23266380)

Interactions in context:
- 4'-chlorodiazepam inhibits the reaction [Adenosine-5'-(N-ethylcarboxamide) results in increased expression of CXCL8 protein] (PMID 23266380)
- Clonazepam affects the reaction [Adenosine-5'-(N-ethylcarboxamide) results in increased expression of CXCL8 protein] (PMID 23266380)
- Diazepam inhibits the reaction [Adenosine-5'-(N-ethylcarboxamide) results in increased expression of CXCL8 mRNA] (PMID 23266380)
- Diazepam inhibits the reaction [Adenosine-5'-(N-ethylcarboxamide) results in increased expression of CXCL8 protein] (PMID 23266380)
- Flunitrazepam inhibits the reaction [Adenosine-5'-(N-ethylcarboxamide) results in increased expression of CXCL8 protein] (PMID 23266380)
- N-(4-cyanophenyl)-2-(4-(2,3,6,7-tetrahydro-2,6-dioxo-1,3-dipropyl-1H-purin-8-yl)-phenoxy)acetamide inhibits the reaction [Adenosine-5'-(N-ethylcarboxamide) results in increased expression of CXCL8 protein] (PMID 23266380)
- 5-amino-7-(2-phenylethyl)-2-(2-furyl)pyrazolo(4,3-e)-1,2,4-triazolo(1,5-c)pyrimidine inhibits the reaction [Adenosine-5'-(N-ethylcarboxamide) inhibits the reaction [lipopolysaccharide, E. coli O26-B6 results in increased secretion of TNF protein]] (PMID 21538184)
- Adenosine-5'-(N-ethylcarboxamide) inhibits the reaction [lipopolysaccharide, E. coli O26-B6 results in increased secretion of TNF protein] (PMID 21538184)
- ZM 241385 inhibits the reaction [Adenosine-5'-(N-ethylcarboxamide) inhibits the reaction [lipopolysaccharide, E. coli O26-B6 results in increased secretion of TNF protein]] (PMID 21538184)

Effects on cell and tissue processes:
- Adenosine-5'-(N-ethylcarboxamide) results in increased cAMP biosynthetic process, in Skin, Fibroblasts (PMID 34070360)
